OptFlux repository model iBif452: Nucleotide
Organism: an organism that the file does not name
64 reactions and 58 genes.

1. aspartate carbamoyltransferase, EC 2.1.3.2
   L-Aspartate_C4H7NO4 + Carbamoyl phosphate_CH4NO5P => H+ + Phosphate_H3O4P + N-Carbamoyl-L-aspartate_C5H8N2O5  (cytosol)
   Genes: BIFADO_01247 and BIFADO_01246

2. dihydroorotase, EC 3.5.2.3
   H2O_H2O + (S)-Dihydroorotate_C5H6N2O4 <=> H+ + N-Carbamoyl-L-aspartate_C5H8N2O5  (cytosol)
   Genes: BIFADO_01245

3. phosphoribosylglycinamide synthase, EC 6.3.4.13
   ATP_C10H16N5O13P3 + Glycine_C2H5NO2 + 5-Phospho-beta-D-ribosylamine_C5H12NO7P <=> ADP_C10H15N5O10P2 + H+ + Phosphate_H3O4P + N1-(5-Phospho-D-ribosyl)glycinamide_C7H15N2O8P  (cytosol)
   Genes: BIFADO_00828

4. phosphoribosylglycinamide formyltransferase, EC 2.1.2.2
   10-Formyltetrahydrofolate_C20H23N7O7 + N1-(5-Phospho-D-ribosyl)glycinamide_C7H15N2O8P <=> H+ + 5,6,7,8-Tetrahydrofolate_C19H23N7O6 + N2-Formyl-N1-(5-phospho-D-ribosyl)glycinamide_C8H15N2O9P  (cytosol)
   Genes: BIFADO_00835

5. phosphoribosylaminoimidazolecarboxamide formyltransferase, EC 2.1.2.3
   5-Amino-1-(5-Phospho-D-ribosyl)imidazole-4-carboxamide_C9H15N4O8P + 10-Formyltetrahydrofolate_C20H23N7O7 <=> 5,6,7,8-Tetrahydrofolate_C19H23N7O6 + 5-Formamido-1-(5-phospho-D-ribosyl)imidazole-4-carboxamide_C10H15N4O9P  (cytosol)
   Genes: BIFADO_01188

6. IMP cyclohydrolase, EC 3.5.4.10
   H2O_H2O + IMP_C10H13N4O8P <=> 5-Formamido-1-(5-phospho-D-ribosyl)imidazole-4-carboxamide_C10H15N4O9P  (cytosol)
   Genes: BIFADO_01188

7. phosphoribosylformylglycinamidine synthase, EC 6.3.5.3
   ATP_C10H16N5O13P3 + H2O_H2O + L-Glutamine_C5H10N2O3 + N2-Formyl-N1-(5-phospho-D-ribosyl)glycinamide_C8H15N2O9P => ADP_C10H15N5O10P2 + H+ + Phosphate_H3O4P + L-Glutamate_C5H9NO4 + 2-(Formamido)-N1-(5-phospho-D-ribosyl)acetamidine_C8H16N3O8P  (cytosol)
   Genes: BIFADO_00833 and BIFADO_01979

8. phosphoribosylaminoimidazole synthase, EC 6.3.3.1
   ATP_C10H16N5O13P3 + 2-(Formamido)-N1-(5-phospho-D-ribosyl)acetamidine_C8H16N3O8P => ADP_C10H15N5O10P2 + 2 H+ + Phosphate_H3O4P + 5-amino-1-(5-phospho-D-ribosyl)imidazole_C8H14N3O7P  (cytosol)
   Genes: BIFADO_00829

9. phosphoribosylaminoimidazole carboxylase, EC 6.3.4.18
   ATP_C10H16N5O13P3 + Bicarbonate_CH2O3 + 5-amino-1-(5-phospho-D-ribosyl)imidazole_C8H14N3O7P => ADP_C10H15N5O10P2 + H+ + Phosphate_H3O4P + 5-phosphoribosyl-5-carboxyaminoimidazole_C9H11N3O9P  (cytosol)
   Genes: BIFADO_00825

10. phosphoribosylaminoimidazole carboxylase (mutase rxn), EC 5.4.99.18
   5-amino-1-(5-phospho-D-ribosyl)imidazole-4-carboxylate_C9H14N3O9P <=> 5-phosphoribosyl-5-carboxyaminoimidazole_C9H11N3O9P  (cytosol)
   Genes: BIFADO_00824

11. phosphoribosylaminoimidazolesuccinocarboxamide synthase, EC 6.3.2.6
   ATP_C10H16N5O13P3 + L-Aspartate_C4H7NO4 + 5-amino-1-(5-phospho-D-ribosyl)imidazole-4-carboxylate_C9H14N3O9P <=> ADP_C10H15N5O10P2 + H+ + Phosphate_H3O4P + (S)-2-[5-Amino-1-(5-phospho-D-ribosyl)imidazole-4-carboxamido]succinate_C13H19N4O12P  (cytosol)
   Genes: BIFADO_00834

12. adenylosuccinate lyase, EC 4.3.2.2
   (S)-2-[5-Amino-1-(5-phospho-D-ribosyl)imidazole-4-carboxamido]succinate_C13H19N4O12P <=> Fumarate_C4H4O4 + 5-Amino-1-(5-Phospho-D-ribosyl)imidazole-4-carboxamide_C9H15N4O8P  (cytosol)
   Genes: BIFADO_00868

13. dihydroorotic acid (menaquinone-8), EC 1.3.98.1
   Fumarate_C4H4O4 + (S)-Dihydroorotate_C5H6N2O4 => Succinate_C4H6O4 + Orotate_C5H4N2O4  (cytosol)
   Genes: BIFADO_01242 and BIFADO_01818

14. orotate phosphoribosyltransferase, EC 2.4.2.10
   Diphosphate_H4O7P2 + Orotidine 5-phosphate_C10H13N2O11P <=> 5-Phospho-alpha-D-ribose 1-diphosphate_C5H13O14P3 + Orotate_C5H4N2O4  (cytosol)
   Genes: BIFADO_01241

15. glutamine phosphoribosyldiphosphate amidotransferase, EC 2.4.2.14
   H2O_H2O + 5-Phospho-alpha-D-ribose 1-diphosphate_C5H13O14P3 + L-Glutamine_C5H10N2O3 => Diphosphate_H4O7P2 + L-Glutamate_C5H9NO4 + 5-Phospho-beta-D-ribosylamine_C5H12NO7P  (cytosol)
   Genes: BIFADO_00830

16. Nucleoside triphosphate pyrophosphorylase (itp), EC 3.6.1.19
   H2O_H2O + UTP_C9H15N2O15P3 <=> H+ + Diphosphate_H4O7P2 + UMP_C9H13N2O9P  (cytosol)
   Genes: BIFADO_00455

17. inorganic diphosphatase, EC 3.6.1.1
   H2O_H2O + Diphosphate_H4O7P2 => H+ + 2 Phosphate_H3O4P  (cytosol)
   Genes: BIFADO_01681

18. adenine phosphoribosyltransferase, EC 2.4.2.7
   5-Phospho-alpha-D-ribose 1-diphosphate_C5H13O14P3 + Adenine_C5H5N5 => Diphosphate_H4O7P2 + AMP_C10H14N5O7P  (cytosol)
   Genes: BIFADO_01192

19. adenylsuccinate lyase, EC 4.3.2.2
   N6-(1,2-Dicarboxyethyl)-AMP_C14H18N5O11P <=> Fumarate_C4H4O4 + AMP_C10H14N5O7P  (cytosol)
   Genes: BIFADO_00868

20. adenylate kinase, EC 2.7.4.3
   ATP_C10H16N5O13P3 + AMP_C10H14N5O7P <=> 2 ADP_C10H15N5O10P2  (cytosol)
   Genes: BIFADO_00593

21. deoxyguanylate kinase (dGMP:ATP), EC 2.7.4.8
   ATP_C10H16N5O13P3 + dGMP_C10H14N5O7P <=> ADP_C10H15N5O10P2 + dGDP_C10H15N5O10P2  (cytosol)
   Genes: BIFADO_00851

22. dGTP:pyruvate 2-O-phosphotransferase, EC 2.7.1.40
   Pyruvate_C3H4O3 + dGTP_C10H16N5O13P3 <=> H+ + Phosphoenolpyruvate_C3H5O6P + dGDP_C10H15N5O10P2  (cytosol)
   Genes: BIFADO_01342

23. GTP:pyruvate 2-O-phosphotransferase, EC 2.7.1.40
   Pyruvate_C3H4O3 + GTP_C10H16N5O14P3 <=> H+ + Phosphoenolpyruvate_C3H5O6P + GDP_C10H15N5O11P2  (cytosol)
   Genes: BIFADO_01342

24. dATP:pyruvate 2-O-phosphotransferase, EC 2.7.1.40
   Pyruvate_C3H4O3 + dATP_C10H16N5O12P3 <=> H+ + Phosphoenolpyruvate_C3H5O6P + dADP_C10H15N5O9P2  (cytosol)
   Genes: BIFADO_01342

25. deoxyadenylate kinase, EC 2.7.4.3
   ATP_C10H16N5O13P3 + dAMP_C10H14N5O6P <=> ADP_C10H15N5O10P2 + dADP_C10H15N5O9P2  (cytosol)
   Genes: BIFADO_00593

26. guanylate kinase (GMP:ATP), EC 2.7.4.8
   ATP_C10H16N5O13P3 + GMP_C10H14N5O8P <=> ADP_C10H15N5O10P2 + GDP_C10H15N5O11P2  (cytosol)
   Genes: BIFADO_00851

27. adentylate kinase (GTP), EC 2.7.4.3
   AMP_C10H14N5O7P + GTP_C10H16N5O14P3 <=> ADP_C10H15N5O10P2 + GDP_C10H15N5O11P2  (cytosol)
   Genes: BIFADO_00593

28. dTMP kinase, EC 2.7.4.9
   ATP_C10H16N5O13P3 + dTMP_C10H15N2O8P <=> ADP_C10H15N5O10P2 + dTDP_C10H16N2O11P2  (cytosol)
   Genes: BIFADO_00364

29. adentylate kinase (ITP), EC 2.7.4.3
   AMP_C10H14N5O7P + ITP_C10H15N4O14P3 <=> ADP_C10H15N5O10P2 + IDP_C10H14N4O11P2  (cytosol)
   Genes: BIFADO_00593

30. uridylate kinase (dUMP), EC 2.7.4.13, 2.7.4.4, 2.7.4.9
   ATP_C10H16N5O13P3 + dUMP_C9H13N2O8P <=> ADP_C10H15N5O10P2 + dUDP_C9H14N2O11P2  (cytosol)
   Genes: BIFADO_01217

31. guanine phosphoribosyltransferase, EC 2.4.2.8
   5-Phospho-alpha-D-ribose 1-diphosphate_C5H13O14P3 + Guanine_C5H5N5O => Diphosphate_H4O7P2 + GMP_C10H14N5O8P  (cytosol)
   Genes: BIFADO_00667

32. xanthine phosphoribosyltransferase, EC 2.4.2.22
   5-Phospho-alpha-D-ribose 1-diphosphate_C5H13O14P3 + Xanthine_C5H4N4O2 => Diphosphate_H4O7P2 + Xanthosine 5-phosphate_C10H13N4O9P  (cytosol)
   Genes: BIFADO_01325

33. GMP synthase, EC 6.3.5.2
   ATP_C10H16N5O13P3 + H2O_H2O + L-Glutamine_C5H10N2O3 + Xanthosine 5-phosphate_C10H13N4O9P => 2 H+ + Diphosphate_H4O7P2 + AMP_C10H14N5O7P + L-Glutamate_C5H9NO4 + GMP_C10H14N5O8P  (cytosol)
   Genes: BIFADO_01331

34. guanine phosphoribosyltransferase, EC 2.4.2.22
   5-Phospho-alpha-D-ribose 1-diphosphate_C5H13O14P3 + Guanine_C5H5N5O => Diphosphate_H4O7P2 + GMP_C10H14N5O8P  (cytosol)
   Genes: BIFADO_01325

35. hypoxanthine phosphoribosyltransferase (Hypoxanthine), EC 2.4.2.8
   5-Phospho-alpha-D-ribose 1-diphosphate_C5H13O14P3 + Hypoxanthine_C5H4N4O => Diphosphate_H4O7P2 + IMP_C10H13N4O8P  (cytosol)
   Genes: BIFADO_00667

36. IMP dehydrogenase, EC 1.1.1.205
   H2O_H2O + NAD+_C21H27N7O14P2 + IMP_C10H13N4O8P => H+ + NADH_C21H29N7O14P2 + Xanthosine 5-phosphate_C10H13N4O9P  (cytosol)
   Genes: BIFADO_00728 and BIFADO_01224

37. adenylosuccinate synthase, EC 6.3.4.4
   L-Aspartate_C4H7NO4 + IMP_C10H13N4O8P + GTP_C10H16N5O14P3 => 2 H+ + Phosphate_H3O4P + N6-(1,2-Dicarboxyethyl)-AMP_C14H18N5O11P + GDP_C10H15N5O11P2  (cytosol)
   Genes: BIFADO_00233

38. uracil phosphoribosyltransferase, EC 2.4.2.9
   5-Phospho-alpha-D-ribose 1-diphosphate_C5H13O14P3 + Uracil_C4H4N2O2 => Diphosphate_H4O7P2 + UMP_C9H13N2O9P  (cytosol)
   Genes: BIFADO_00320

39. GAR transformylase-T, EC 2.1.2, 2.1.2.-
   ATP_C10H16N5O13P3 + Formate_CH2O2 + N1-(5-Phospho-D-ribosyl)glycinamide_C7H15N2O8P => ADP_C10H15N5O10P2 + H+ + Phosphate_H3O4P + N2-Formyl-N1-(5-phospho-D-ribosyl)glycinamide_C8H15N2O9P  (cytosol)
   Genes: BIFADO_00835

40. orotidine-5-phosphate decarboxylase, EC 4.1.1.23
   H+ + Orotidine 5-phosphate_C10H13N2O11P => CO2_CO2 + UMP_C9H13N2O9P  (cytosol)
   Genes: BIFADO_00850 and BIFADO_01244

41. HCO3 equilibration reaction, EC 4.2.1.1
   H+ + Bicarbonate_CH2O3 <=> H2O_H2O + CO2_CO2  (cytosol)
   Genes: BIFADO_00171

42. CTP synthase (glutamine), EC 6.3.4.2
   ATP_C10H16N5O13P3 + H2O_H2O + L-Glutamine_C5H10N2O3 + UTP_C9H15N2O15P3 => ADP_C10H15N5O10P2 + 2 H+ + Phosphate_H3O4P + L-Glutamate_C5H9NO4 + CTP_C9H16N3O14P3  (cytosol)
   Genes: BIFADO_01304

43. dCTP deaminase, EC 3.5.4.13
   H+ + H2O_H2O + CTP_C9H16N3O14P3 <=> Ammonium_H3N + UTP_C9H15N2O15P3  (cytosol)
   Genes: BIFADO_01442

44. ribonucleoside-triphosphate reductase (CTP) (flavodoxin), EC 1.17.4.2
   CTP_C9H16N3O14P3 + flavodoxin (reduced)_XH2 => H2O_H2O + dCTP_C9H16N3O13P3 + flavodoxin (oxidized)_X  (cytosol)
   Genes: BIFADO_02392

45. dCTP deaminase, EC 3.5.4.13
   H+ + H2O_H2O + dCTP_C9H16N3O13P3 => Ammonium_H3N + dUTP_C9H15N2O14P3  (cytosol)
   Genes: BIFADO_01442

46. dUTP diphosphatase, EC 3.6.1.23
   H2O_H2O + dUTP_C9H15N2O14P3 => H+ + Diphosphate_H4O7P2 + dUMP_C9H13N2O8P  (cytosol)
   Genes: BIFADO_01052 and BIFADO_02092

47. thymidylate synthase, EC 2.1.1.45
   5,10-Methylenetetrahydrofolate_C20H23N7O6 + dUMP_C9H13N2O8P => 7,8-Dihydrofolate_C19H21N7O6 + dTMP_C10H15N2O8P  (cytosol)
   Genes: BIFADO_00651

48. flavodoxin reductase (NADPH)
   H+ + NADPH_C21H30N7O17P3 + flavodoxin (oxidized)_X => NADP+_C21H28N7O17P3 + flavodoxin (reduced)_XH2  (cytosol)
   Genes: BIFADO_00222

49. ribonucleoside-triphosphate reductase (ATP) (flavodoxin), EC 1.17.4.2
   ATP_C10H16N5O13P3 + flavodoxin (reduced)_XH2 => H2O_H2O + flavodoxin (oxidized)_X + dATP_C10H16N5O12P3  (cytosol)
   Genes: BIFADO_02392

50. Nucleoside triphosphate pyrophosphorylase (ditp), EC 3.6.1.19
   H2O_H2O + dITP_C10H15N4O13P3 => H+ + Diphosphate_H4O7P2 + dIMP_C10H13N4O7P  (cytosol)
   Genes: BIFADO_00455

51. Nucleoside triphosphate pyrophosphorylase (xtp), EC 3.6.1.19
   H2O_H2O + XTP_C10H15N4O15P3 => H+ + Diphosphate_H4O7P2 + Xanthosine 5-phosphate_C10H13N4O9P  (cytosol)
   Genes: BIFADO_00455

52. Nucleoside triphosphate pyrophosphorylase (gtp), EC 3.6.1.19
   H2O_H2O + GTP_C10H16N5O14P3 => H+ + Diphosphate_H4O7P2 + GMP_C10H14N5O8P  (cytosol)
   Genes: BIFADO_00455

53. Nucleoside triphosphate pyrophosphorylase (itp), EC 3.6.1.19
   H2O_H2O + ITP_C10H15N4O14P3 => H+ + Diphosphate_H4O7P2 + IMP_C10H13N4O8P  (cytosol)
   Genes: BIFADO_00455

54. Nucleoside triphosphate pyrophosphorylase (dgtp), EC 3.6.1.19
   H2O_H2O + dGTP_C10H16N5O13P3 => H+ + Diphosphate_H4O7P2 + dGMP_C10H14N5O7P  (cytosol)
   Genes: BIFADO_00455

55. guanosine-5'-triphosphate,3'-diphosphate diphosphatase, EC 3.6.1.11, 3.6.1.40
   H2O_H2O + Guanosine 3'-diphosphate 5'-triphosphate_C10H18N5O20P5 => H+ + Phosphate_H3O4P + Guanosine 3',5'-bis(diphosphate)_C10H11N5O17P4  (cytosol)
   Genes: BIFADO_01013 and BIFADO_02403

56. Nucleoside triphosphate tripolyhydrolase, EC 3.1.5.1
   H2O_H2O + dGTP_C10H16N5O13P3 => Deoxyguanosine_C10H13N5O4 + Inorganic triphosphate_O10P3  (cytosol)
   Genes: BIFADO_00786

57. inorganic triphosphatase, EC 3.6.1.25
   H2O_H2O + Inorganic triphosphate_O10P3 => H+ + Phosphate_H3O4P + Diphosphate_H4O7P2  (cytosol)
   Genes: BIFADO_01681

58. Nucleoside triphosphate tripolyhydrolase, EC 3.1.5.1
   H2O_H2O + GTP_C10H16N5O14P3 => Inorganic triphosphate_O10P3 + Guanosine_C10H13N5O5  (cytosol)
   Genes: BIFADO_00786

59. ribonucleoside hydrolase
   H2O_H2O + Guanosine_C10H13N5O5 <=> D-Ribose_C5H10O5 + Guanine_C5H5N5O  (cytosol)
   Genes: BIFADO_01739

60. ribonucleoside hydrolase
   H2O_H2O + Adenosine_C10H13N5O4 <=> D-Ribose_C5H10O5 + Adenine_C5H5N5  (cytosol)
   Genes: BIFADO_01739

61. ATP-dependent DNA helicase, EC 3.6.4.12
   ATP_C10H16N5O13P3 + H2O_H2O => ADP_C10H15N5O10P2 + H+ + Phosphate_H3O4P  (cytosol)
   Genes: BIFADO_00312 and BIFADO_00391 and BIFADO_00421 and BIFADO_01324 and BIFADO_00781 and BIFADO_01194 and BIFADO_01195 and BIFADO_01795 and BIFADO_02299 and BIFADO_02407

62. ribonucleoside-triphosphate reductase (GTP) (flavodoxin), EC 1.17.4.2
   flavodoxin (reduced)_XH2 + GTP_C10H16N5O14P3 => H2O_H2O + flavodoxin (oxidized)_X + dGTP_C10H16N5O13P3  (cytosol)
   Genes: BIFADO_02392

63. GTP diphosphokinase, EC 2.7.6.5
   ATP_C10H16N5O13P3 + GTP_C10H16N5O14P3 => H+ + AMP_C10H14N5O7P + Guanosine 3'-diphosphate 5'-triphosphate_C10H18N5O20P5  (cytosol)
   Genes: BIFADO_02091

64. deoxyuridine kinase (ATP:Deoxyuridine), EC 2.7.2.1
   ATP_C10H16N5O13P3 + Deoxyuridine_C9H12N2O5 => ADP_C10H15N5O10P2 + H+ + dUMP_C9H13N2O8P  (cytosol)
   Genes: BIFADO_01328

Genes: BIFADO_00830, BIFADO_00835, BIFADO_01188, BIFADO_01247, BIFADO_01246, BIFADO_00728, BIFADO_01224, BIFADO_01192, BIFADO_00667, BIFADO_01325, BIFADO_01242, BIFADO_01818, BIFADO_01241, BIFADO_00850, BIFADO_01244, BIFADO_00455, BIFADO_01304, BIFADO_01442, BIFADO_02392, BIFADO_00651, BIFADO_00320, BIFADO_00828, BIFADO_00833, BIFADO_01979, BIFADO_00829, BIFADO_00824, BIFADO_00834, BIFADO_00868, BIFADO_01331, BIFADO_00851, BIFADO_01013, BIFADO_02403, BIFADO_02091, BIFADO_00786, BIFADO_01739, BIFADO_00593, BIFADO_01342, BIFADO_00233, BIFADO_01328, BIFADO_00364, BIFADO_01245, BIFADO_01052, BIFADO_02092, BIFADO_00825, BIFADO_01217, BIFADO_00222, BIFADO_01681, BIFADO_00312, BIFADO_00391, BIFADO_00421, BIFADO_01324, BIFADO_00781, BIFADO_01194, BIFADO_01195, BIFADO_01795, BIFADO_02299, BIFADO_02407, BIFADO_00171